Regulation of L-type VGCC by neurosteroids
Calcium-engaged Mechanisms of Nongenomic Action of Neurosteroids. Elzbieta Rebas, et al. Curr Neuropharmacol. 2017 Nov;15(8):1174-1191. PMC5725547, F8

Regulation of L-type VGCC by neurosteroids. PregS by direct interaction with extracellular domain of L-type VGCC can increase Ca2+ influx in a concentration-dependent manner, but 17-β-estradiol exerts inhibitory effect. Allopregnanolone modifies L-type VGCC function acting on PKA-mediated signaling pathway.

Text mining of the figure suggests these Homo sapiens genes: PRKACG, PRKACA, PRKAR1A, PRKACB, PRKAR2B, PRKAR2A, PRKAR1B
